Compound: Ambelline
KEGG compound C08517
Also called: (3alpha,11S)-1,2-Didehydro-3,7-dimethoxycrinan-11-ol

[Properties]
* Formula: C18H21NO5
* Exact mass: 331.1420
* Mol weight: 331.36

[Classification]
* Phytochemical compounds > Alkaloids > Alkaloids derived from tyrosine > Isoquinoline alkaloids

[Cross-references]
* CAS: 3660-62-6
* PubChem: 10710
* ChEBI: 2626
* KNApSAcK: C00001561
* J-GLOBAL: J14.416I
